RHEA:77347: oxaloacetate + L-alanine = L-aspartate + pyruvate

Left side:
- oxaloacetate [oxaloacetate(2−)]: CHEBI:16452; formula C4H2O5, charge -2; SMILES O=C([O-])CC(=O)C(=O)[O-]
- L-alanine [L-alanine zwitterion]: CHEBI:57972; formula C3H7NO2, charge 0; SMILES C[C@H]([NH3+])C(=O)[O-]
Right side:
- L-aspartate [L-aspartate(1−)]: CHEBI:29991; formula C4H6NO4, charge -1; SMILES [NH3+][C@@H](CC(=O)[O-])C(=O)[O-]
- pyruvate: CHEBI:15361; formula C3H3O3, charge -1; SMILES CC(=O)C(=O)[O-]
Reaction SMILES (left to right): O=C([O-])CC(=O)C(=O)[O-].C[C@H]([NH3+])C(=O)[O-]>>[NH3+][C@@H](CC(=O)[O-])C(=O)[O-].CC(=O)C(=O)[O-]
Status: approved, chemically balanced.
Gene Ontology function: GO:0047635 L-alanine:oxo-acid transaminase activity
Cross-references: KEGG R00400
Specific form of: a 2-oxocarboxylate + L-alanine = an L-alpha-amino acid + pyruvate (RHEA:19953)

Enzymes curated in Swiss-Prot (5 proteins, 5 organisms):
- Rattus norvegicus (Rat): Agxt2, Alanine--glyoxylate aminotransferase 2, mitochondrial (Q64565; experimental; PMID:2123486)
- Bos taurus (Bovine): AGXT2, Alanine--glyoxylate aminotransferase 2, mitochondrial (Q17QF0; by similarity)
- Homo sapiens (Human): AGXT2, Alanine--glyoxylate aminotransferase 2, mitochondrial (Q9BYV1; by similarity)
- Mus musculus (Mouse): Agxt2, Alanine--glyoxylate aminotransferase 2, mitochondrial (Q3UEG6; by similarity)
- Pongo abelii (Sumatran orangutan) (Pongo pygmaeus abelii): AGXT2, Alanine--glyoxylate aminotransferase 2, mitochondrial (Q5RFA3; by similarity)

Literature: PMID:2123486
